HDAC10 (histone deacetylase 10)
Homo sapiens, CollecTRI2

Regulator class: candidate transcription cofactor
Content: signed links from curated resources and from text mining of abstracts (ExTRI2); counts in brackets are statements of an increase or a decrease

Activated targets (7):
- FLT1 (fms related receptor tyrosine kinase 1): ExTRI2; PMID 18211808
- POLE2 (DNA polymerase epsilon 2, accessory subunit): ExTRI2; PMID 37657752
- HMGA2 (high mobility group AT-hook 2): ExTRI2; PMID 26240284
- STAT3 (signal transducer and activator of transcription 3): ExTRI2 (2 up, 0 down); PMID 37441601
- CXCL8 (C-X-C motif chemokine ligand 8): ExTRI2; PMID 30515817
- KDR (kinase insert domain receptor): ExTRI2; PMID 18211808
- IL6 (interleukin 6): ExTRI2; PMID 30515817

Repressed targets (19):
- MIR223 (microRNA 223): ExTRI2 (0 up, 3 down); PMID 24333181, 35075362, 33481334
- TXNIP (thioredoxin interacting protein): ExTRI2, TRRUST (0 up, 5 down); PMID 20680488
- PAX3 (paired box 3): ExTRI2; PMID 20032463
- CCNA2 (cyclin A2): ExTRI2; PMID 26240284
- SQSTM1 (sequestosome 1): ExTRI2; PMID 23801752
- AMBRA1 (autophagy and beclin 1 regulator 1): ExTRI2; PMID 26462881
- TRIM28 (tripartite motif containing 28): ExTRI2; PMID 20032463
- SOX9 (SRY-box transcription factor 9): ExTRI2 (0 up, 2 down); PMID 32540961
- USP17L2 (ubiquitin specific peptidase 17 like family member 2): ExTRI2; PMID 30057199
- SLC47A2 (solute carrier family 47 member 2): ExTRI2; PMID 27821436
- CXCL10 (C-X-C motif chemokine ligand 10): ExTRI2 (1 up, 1 down); PMID 34301901
- MIR98 (microRNA 98): ExTRI2; PMID 26240284
- YAP1 (Yes1 associated transcriptional regulator): ExTRI2; PMID 35656547
- SPARC (secreted protein acidic and cysteine rich): ExTRI2 (0 up, 5 down); PMID 38106051
- ATG16L2 (autophagy related 16 like 2): ExTRI2; PMID 26462881
- CASR (calcium sensing receptor): ExTRI2; PMID 36252137
- PTPN22 (protein tyrosine phosphatase non-receptor type 22): ExTRI2 (0 up, 3 down); PMID 32112918, 28977867
- EPB41L3 (erythrocyte membrane protein band 4.1 like 3): ExTRI2 (0 up, 3 down); PMID 35075362
- CD274 (CD274 molecule): ExTRI2; PMID 34382524

Targets with no sign in the literature, given a negative sign by the database's default rules (6):
- BRD4 (bromodomain containing 4): ExTRI2; PMID 38106051
- CTNNB1 (catenin beta 1): ExTRI2; PMID 26064269
- EP300 (EP300 lysine acetyltransferase): ExTRI2; PMID 38106051
- G6PD (glucose-6-phosphate dehydrogenase): ExTRI2; PMID 31285420
- MSH2 (mutS homolog 2): ExTRI2; PMID 26221039
- SOX1 (SRY-box transcription factor 1): ExTRI2; PMID 34927789
